Herpes Simplex Virus 1 Infection of Neuronal and Non-Neuronal Cells Elicits Specific Innate Immune Responses and Immune Evasion Mechanisms
Herpes Simplex Virus 1 Infection of Neuronal and Non-Neuronal Cells Elicits Specific Innate Immune Responses and Immune Evasion Mechanisms. Amanda L. Verzosa, et al. Front Immunol. 2021;12:644664. PMC8201405, F3

Recognition of HSV–1 by PRRs (pattern recognition receptors) activates interferon (IFN) and cytokine production. PRRs include toll–like receptors TLR2, TLR9 and TLR3. (A) TLR2 recognizes HSV–1 glycoprotein B (gB), promoting NF–κB activation and the secretion of interleukin (IL)–8 through the MyD88/TRAF6–dependent signaling pathway. Subsequent degradation of I–κBα (an inhibitor of NF–κB) allows NF–κB to translocate to the nucleus. TLR2 also signals through TRIF–related adaptor molecule (TRAM) and MyD88 for IFN production. (B) TLR9 senses viral DNA, which contains unmethylated CpG motifs. TLR9 is dependent on IRAK–4 and MyD88–dependent pathways. MyD88 and TRAF6 resulting in the activation of the NF–κB pathway for downstream cytokine secretion. TLR9 activation also signals IRF7, which produces type I IFNs. (C) TLR3 recognizes dsRNA, which are produced during viral replication. TLR3 activates MyD88–independent signaling cascade through the Toll/IL1 receptor domain, containing adaptor inducing IFNβ (TRIF) and TRAF3, resulting in IRF3/7 translocating to the nucleus, for the production of type I IFNs. TLR3 also signals TRIF and TRAF6, resulting in NF–κB activation.

Candidate Homo sapiens genes, from OCR of the figure and alias matching: TLR2, MYD88, TRAF6, TLR9, IRF7, TRAF3, IRF3, TLR3
